Rotavirus-Mediated Suppression of miRNA-192 Family and miRNA-181a Activates Wnt/Beta-Catenin Signaling Pathway: An In Vitro Study
Rotavirus-Mediated Suppression of miRNA-192 Family and miRNA-181a Activates Wnt/β-Catenin Signaling Pathway: An In Vitro Study. Anwesha Banerjee, et al. Viruses. 2022 Mar;14(3):558. PMC8955121, F6

Schematic representation of the RV-induced changes in the Wnt/β-catenin signaling and the role of miR-192/215, miR-181a and siRNA-FzD9 in the establishment of an anti-rotaviral state. RV triggers the activation of the Wnt/β-catenin signaling pathway in the epithelial cells by negatively regulating the miRNAs 192, 215 and 181a. Ectopic expression of these miRNAs along with an siRNA for the receptor of the Wnt (FzD9) can significantly suppress the Wnt pathway, ultimately leading to the decrease in RV replication.

Text mining of the figure suggests these Homo sapiens genes: LRP6, CTNNB1, CCND2, SMAD4
